Candidate Homo sapiens genes, from OCR of the figure and alias matching: CBL, FADD, COBL

Caption: The metabolic pathway analysis for three members in the coculture. a The aerobic cobalamin biosynthesis pathway; b the β-oxidation pathway; c the ectoine biosynthesis and degration pathway. The color box indicates that the individual in the coculture carries the gene encoding the enzyme involved in the pathway, whereas an empty box (white) indicates the absence of the corresponding gene. The genes in Synechococcus sp. PCC 7002, Mesorhizobium sp. TAIHU and Pseudomonas stutzeri TAIHU are shown in yellow, blue and green, respectively. The abbreviations of the metabolites and enzymes used in the figure refer to the reference pathway (map00860, map00071, map00260) in KEGG database and the paper by Swither et al. ()
Paper: Metagenomic analysis reveals potential interactions in an artificial coculture. Minglei Ren, et al. AMB Express. 2017;7:193. PMC5668215, Fig. 4
Pathway figure: The metabolic pathway analysis for three members in the coculture
